Pathway figure: The biosynthetic pathway of LpxA and GlmU
Paper: Extragenic suppressor mutations in ΔripA disrupt stability and function of LpxA. Cheryl N Miller, et al. BMC Microbiol. 2014;14:336. PMC4322802, F2

Caption: The biosynthetic pathway of LpxA and GlmU. UDP-N-acetylglucosamine (UDP-GlcNAc) is synthesized from fructose-6-phosphate with the last two sequential steps synthesized by the bifunctional acetyltransferase and uridyltransferase, GlmU. The substrate UDP-glucosamine is either used by LpxA in conjunction with acyl-ACP in a reversible reaction to make a precursor molecule of lipid A, or is used by MurA to make a precursor molecule of the cell wall.
